Organism: Homo sapiens

Receptors in cell-cell communication lists:
1. AGER (Advanced glycation end product-specific receptor): listed by CellTalkDB, ConnectomeDB2025, LIANA consensus, NicheNet v2; PMID 20192808, 23729438, 25945582
2. ALCAM (CD166 antigen): listed by CellTalkDB, ConnectomeDB2025, NicheNet v2; inferred from the human pair; PMID 23729438

Ligand: S100B
Protein name: Protein S100-B